Members of one enzyme class:

- atrolysin A. Cleavage of 3-Asn-|-Gln-4, 5-His-|-Leu-6, 10-His-|-Leu-11, 14-Ala-|-Leu-15 and 16-Tyr-|-Leu-17 in insulin B chain. Removes C-terminal Leu from small peptides
- Deleted entry
- microbial collagenase. Digestion of native collagen in the triple helical region at Xaa-|-Gly bonds. With synthetic peptides, a preference is shown for Gly at P3 and P1', Pro and Ala at P2 and P2', and hydroxyproline, Ala or Arg at P3'
- Transferred entry: 3.4.24.25 (vibriolysin), 3.4.24.26 (pseudolysin), 3.4.24.27 (thermolysin), 3.4.24.28 (bacillolysin), 3.4.24.29 (aureolysin), 3.4.24.30 (coccolysin), 3.4.24.31 (mycolysin), 3.4.24.32 (beta-lytic metalloendopeptidase), 3.4.24.39 (deuterolysin) and 3.4.24.40 (serralysin)
- Transferred entry: 3.4.22.52 (calpain-1), 3.4.22.53 (calpain-2) and 3.4.25.1 (proteasome endopeptidase complex)
- leucolysin. Cleavage of 1-Phe-|-Val-2, 5-His-|-Leu-6, 14-Ala-|-Leu-15, 20-Gly-|-Glu-21, 23-Gly-|-Phe-24 and 24-Phe-|-Phe-25 bonds in insulin B chain as well as N-blocked dipeptides
- interstitial collagenase. Cleavage of the triple helix of collagen at about three-quarters of the length of the molecule from the N-terminus, at 775-Gly-|-Ile-776 in the alpha1(I) chain. Cleaves synthetic substrates and alpha-macroglobulins at bonds where P1' is a hydrophobic residue
- Transferred entry: 3.4.24.3 (microbial collagenase)
- Deleted entry
- Deleted entry
- neprilysin. Preferential cleavage of polypeptides between hydrophobic residues, particularly with Phe or Tyr at P1'
- envelysin. Hydrolysis of proteins of the fertilization envelope and dimethylcasein
- IgA-specific metalloendopeptidase. Cleavage of Pro-|-Thr bond in the hinge region of the heavy chain of human IgA
- procollagen N-endopeptidase. Cleaves the N-propeptide of collagen chain alpha1(I) at Pro-|-Gln and of alpha1(II) and alpha2(I) at Ala-|-Gln
- thimet oligopeptidase. Preferential cleavage of bonds with hydrophobic residues at P1, P2 and P3' and a small residue at P1' in substrates of 5 to 15 residues
- neurolysin. Preferential cleavage in neurotensin: 10-Pro-|-Tyr-11
- stromelysin 1. Preferential cleavage where P1', P2' and P3' are hydrophobic residues
- meprin A. Hydrolysis of protein and peptide substrates preferentially on carboxyl side of hydrophobic residues
- procollagen C-endopeptidase. Cleavage of the C-terminal propeptide at Ala-|-Asp in type I and II procollagens and at Arg-|-Asp in type III
- peptidyl-Lys metalloendopeptidase. Preferential cleavage in proteins: -Xaa-|-Lys- (in which Xaa may be Pro)
- astacin. Hydrolysis of peptide bonds in substrates containing five or more amino acids, preferentially with Ala in P1', and Pro in P2'
- stromelysin 2. Similar to stromelysin 1, but action on collagen types III, IV and V is weak
- matrilysin. Cleavage of 14-Ala-|-Leu-15 and 16-Tyr-|-Leu-17 in B chain of insulin. No action on collagen types I, II, IV, V. Cleaves gelatin chain alpha2(I) > alpha1(I)
- gelatinase A. Cleavage of gelatin type I and collagen types IV, V, VII, X. Cleaves the collagen-like sequence Pro-Gln-Gly-|-Ile-Ala-Gly-Gln
- vibriolysin. Preferential cleavage of bonds with bulky hydrophobic groups in P2 and P1'. Phe at P1' is the most favored residue, which distinguished this enzyme from thermolysin
- pseudolysin. Hydrolysis of proteins including elastin, collagen types III and IV, fibronectin and immunoglobulin A, generally with bulky hydrophobic group at P1'. Insulin B chain cleavage pattern identical to that of thermolysin, but specificity differs in other respects
- thermolysin. Preferential cleavage: Xaa-|-Leu > Xaa-|-Phe
- bacillolysin. Similar, but not identical, to that of thermolysin
- aureolysin. Cleavage of insulin B chain with specificity similar to that of thermolysin, preferring hydrophobic P1' residues. Activates the glutamyl endopeptidase (EC 3.4.21.19) of Staphylococcus aureus
- coccolysin. Preferential cleavage: Xaa-|-Leu, Xaa-|-Phe, Xaa-|-Tyr, Xaa-|-Ala
- mycolysin. Preferential cleavage of bonds with hydrophobic residues in P1'
- beta-lytic metalloendopeptidase. Cleavage of N-acetylmuramoyl-|-Ala, and of the insulin B chain at 23-Gly-|-Phe-24 > 18-Val-|-Cys(SO3H)
- peptidyl-Asp metalloendopeptidase. Cleavage of Xaa-|-Asp, Xaa-|-Glu and Xaa-|-cysteic acid bonds
- neutrophil collagenase. Cleavage of interstitial collagens in the triple helical domain. Unlike EC 3.4.24.7, this enzyme cleaves type III collagen more slowly than type I
- gelatinase B. Cleavage of gelatin types I and V and collagen types IV and V
- leishmanolysin. Preference for hydrophobic residues at P1 and P1' and basic residues at P2' and P3'. A model nonapeptide is cleaved at -Ala-Tyr-|-Leu-Lys-Lys-
- saccharolysin. Cleavage of Pro-|-Phe and Ala-|-Ala bonds
- gametolysin. Cleavage of the proline- and hydroxyproline-rich proteins of the Chlamydomonas cell wall. Also cleaves azocasein, gelatin and Leu-Trp-Met-|-Arg-Phe-Ala
- deuterolysin. Preferential cleavage of bonds with hydrophobic residues in P1'. Also 3-Asn-|-Gln-4 and 8-Gly-|-Ser-9 bonds in insulin B chain
- serralysin. Preferential cleavage of bonds with hydrophobic residues in P1'
- atrolysin B. Cleavage of 5-His-|-Leu-6, 10-His-|-Leu-11, 14-Ala-|-Leu-15, 16-Tyr-|-Leu-17 and 23-Gly-|-Phe-24 of insulin B chain. Identical to the cleavage of insulin B chain by atrolysin C. Also cleaves Xaa-|-Ser bonds in glucagon
- atrolysin C. Cleavage of 5-His-|-Leu-6, 10-His-|-Leu-11, 14-Ala-|-Leu-15, 16-Tyr-|-Leu-17 and 23-Gly-|-Phe-24 of insulin B chain. With small molecule substrates prefers hydrophobic residue at P2' and small residue such as Ala, Gly at P1
- atroxase. Cleavage of 5-His-|-Leu-6, 9-Ser-|-His-10, 10-His-|-Leu-11, 14-Ala-|-Leu-15 and 16-Tyr-|-Leu-17 in insulin B chain
- atrolysin E. Cleavage of 3-Asn-|-Gln-4, 9-Ser-|-His-10 and 14-Ala-|-Leu-15 bonds in insulin B chain and 14-Tyr-|-Gln-15 and 8-Thr-|-Ser-9 in A chain. Cleaves type IV collagen at 73-Ala-|-Gln-74 in alpha1-(IV) and at 7-Gly-|-Leu-8 in alpha2-(IV)
- atrolysin F. Cleavage of 2-Val-|-Asn-3, 4-Gln-|-His-5, 6-Leu-|-Cys-7, 10-His-|-Leu-11, 14-Ala-|-Leu-15 and 16-Tyr-|-Leu-17 bonds in insulin B chain
- adamalysin. Cleavage of 1-Phe-|-Val-2, 5-His-|-Leu-6, 14-Ala-|-Leu-15, 15-Leu-|-Tyr-16, and 16-Tyr-|-Leu-17 of insulin B chain
- horrilysin. Cleavage of only the single bond 14-Ala-|-Leu-15 in the insulin B chain, 12-Ser-|-Leu-13 in the A chain, and Ile-|-Gly, Pro-|-Ala, and Ser-|-Trp in mellitin
- ruberlysin. Cleavage of 10-His-|-Leu-11, 14-Ala-|-Leu-15, 16-Tyr-|-Leu-17 and 23-Gly-|-Phe-24 bonds of the B chain of insulin, His-|-Pro, Pro-|-Phe, and Trp-|-Ser of angiotensin I, and Gly-|-Phe of Met enkephalin
- bothropasin. Cleavage of 5-His-|-Leu-6, 10-His-|-Leu-11, 14-Ala-|-Leu-15, 16-Tyr-|-Leu-17 and 24-Phe-|-Phe-25 in insulin B chain
- bothrolysin. Cleavage of 4-Gln-|-His-5, 9-Ser-|-His-10 and 14-Ala-|-Leu-15 of insulin B chain and Pro-|-Phe of angiotensin I
- ophiolysin. Cleavage of 3-Asn-|-Gln-4, 4-Gln-|-His-5, 10-His-|-Leu-11, 14-Ala-|-Leu-15, and 16-Tyr-|-Leu-17 in insulin B chain
- trimerelysin I. Cleavage of only two bonds: 10-His-|-Leu-11 and 14-Ala-|-Leu-15, in the insulin B chain
- trimerelysin II. Cleavage of 3-Asn-|-Gln-4, 10-His-|-Leu-11 and 14-Ala-|-Leu-15 in the insulin B chain, and the bond Z-Gly-Pro-|-Leu-Gly-Pro in a small molecule substrate of microbial collagenase
- mucrolysin. Cleavage of 9-Ser-|-His-10, 10-His-|-Leu-11, 14-Ala-|-Leu-15, 15-Leu-|-Tyr-16 and 16-Tyr-|-Leu-17 bonds in the insulin B chain
- pitrilysin. Preferential cleavage of 16-Tyr-|-Leu-17 and 25-Phe-|-Tyr-26 bonds of oxidized insulin B chain. Also acts on other substrates of Mw less than 7 kDa such as insulin and glucagon
- insulysin. Degradation of insulin, glucagon and other polypeptides. No action on proteins
- O-sialoglycoprotein endopeptidase. Hydrolysis of O-sialoglycoproteins. Cleaves 31-Arg-|-Asp-32 bond in glycophorin A. Does not cleave unglycosylated proteins, desialylated glycoproteins or glycoproteins that are only N-glycosylated
- russellysin. Specifically activates several components of the blood clotting system, including coagulation factor X, coagulation factor IX and protein C by cleavage of Arg-|-Xaa bonds. Has no action on insulin B chain
- mitochondrial intermediate peptidase. Release of an N-terminal octapeptide as second stage of processing of some proteins imported into the mitochondrion
- dactylysin. Hydrolysis of peptides of at least six residues, with bulky hydrophobic residues in the P1' position. Shows a preference for hydrophobic doublets such as -Phe-|-Phe- and -Phe-|-Leu- in somatostatin-(1-14)-peptide and dynorphin A-(1-6)-peptide, respectively
- nardilysin. Hydrolysis of polypeptides, preferably at -Xaa-|-Arg-Lys-, and less commonly at -Arg-|-Arg-Xaa-, in which Xaa is not Arg or Lys
- magnolysin. Hydrolysis of polypeptides with Arg or Lys in P1 and P2, e.g. to hydrolyze pro-oxytocin at -Lys-Arg-|-Ala-Val-. The specificity further depends on the organization of a beta-turn-alpha-helix of nine or more residues containing the paired basic amino acids near the center
- meprin B. Hydrolysis of proteins, including azocasein, and peptides. Hydrolysis of 5-His-|-Leu-6, 6-Leu-|-Cys-7, 14-Ala-|-Leu-15 and 19-Cys-|-Gly-20 bonds in insulin B chain
- mitochondrial processing peptidase. Release of N-terminal transit peptides from precursor proteins imported into the mitochondrion, typically with Arg in position P2
- macrophage elastase. Hydrolysis of soluble and insoluble elastin. Specific cleavages are also produced at 14-Ala-|-Leu-15 and 16-Tyr-|-Leu-17 in the B chain of insulin
- choriolysin L. Hydrolysis of the inner layer of fish egg envelope. Also hydrolysis of casein and small molecule substrates such as succinyl-Leu-Leu-Val-Tyr-|-7-(4-methyl)coumarylamide
- choriolysin H. Hydrolysis of the inner layer of fish egg envelope. Also hydrolysis of casein and small molecule substrates such as succinyl-Leu-Leu-Val-Tyr-|-7-(4-methyl)coumarylamide
- tentoxilysin. Hydrolysis of 76-Gln-|-Phe-77 bond in synaptobrevin 2
- bontoxilysin. Limited hydrolysis of proteins of the neuroexocytosis apparatus, synaptobrevins, SNAP25 or syntaxin. No detected action on small molecule substrates
- oligopeptidase A. Hydrolysis of oligopeptides, with broad specificity. Gly or Ala commonly occur as P1 or P1' residues, but more distant residues are also important, as is shown by the fact that Z-Gly-Pro-Gly-|-Gly-Pro-Ala is cleaved, but not Z-(Gly)(5)
- endothelin-converting enzyme 1. Hydrolysis of the 21-Trp-|-Val-22 bond in big endothelin to form endothelin 1
- fibrolase. Hydrolysis of 14-Ala-|-Leu-15 in insulin B chain and 413-Lys-|-Leu-414 in alpha-chain of fibrinogen
- jararhagin. Cleavage of 10-His-|-Leu-11, 14-Ala-|-Leu-15, 16-Tyr-|-Leu-17 and 24-Phe-|-Phe-25 bonds in insulin B chain
- fragilysin. Broad proteolytic specificity, bonds hydrolyzed includes -Gly-|-Leu-, -Met-|-Leu-, -Phe-|-Leu-, -Cys-|-Leu-, -Leu-|-Gly-
- lysostaphin. Hydrolysis of the -Gly-|-Gly- bond in the pentaglycine inter-peptide link joining staphylococcal cell wall peptidoglycans
- flavastacin. Hydrolyzes polypeptides on the amino-side of Asp in -Xaa-|-Asp-. Acts very slowly on -Xaa-|-Glu
- snapalysin. Hydrolyzes proteins with a preference for Tyr or Phe in the P1' position. Has no action on amino-acid p-nitroanilides
- GPR endopeptidase. Endopeptidase action with P4 Glu or Asp, P1 preferably Glu > Asp, P1' hydrophobic and P2' Ala
- pappalysin-1. Cleavage of the 135-Met-|-Lys-136 bond in insulin-like growth factor binding protein (IGFBP)-4, and the 143-Ser-|-Lys-144 bond in IGFBP-5
- membrane-type matrix metalloproteinase-1. Endopeptidase activity. Activates progelatinase A by cleavage of the propeptide at 37-Asn-|-Leu-38. Other bonds hydrolyzed include 35-Gly-|-Ile-36 in the propeptide of collagenase 3, and 341-Asn-|-Phe-342, 441-Asp-|-Leu-442 and 354-Gln-|-Thr-355 in the aggrecan interglobular domain
- ADAM10 endopeptidase. Endopeptidase of broad specificity
- ADAMTS-4 endopeptidase. Glutamyl endopeptidase. Bonds cleaved include 370-Thr-Glu-Gly-Glu-|-Ala-Arg-Gly-Ser-377 in the interglobular domain of mammalian aggrecan
- anthrax lethal factor endopeptidase. Preferred amino acids around the cleavage site can be denoted BBBBxHx-|-H, in which B denotes Arg or Lys, H denotes a hydrophobic amino acid, and x is any amino acid. The only known protein substrates are mitogen-activated protein (MAP) kinase kinases
- Ste24 endopeptidase. Hydrolyzes the peptide bond -P2-(S-farnesyl or geranylgeranyl)C-P1'-P2'-P3'-COOH where P1' and P2' are amino acids with aliphatic side chains and P3' is any C-terminal residue
- S2P endopeptidase. Cleaves several transcription factors that are type-2 transmembrane proteins within membrane-spanning domains. Known substrates include sterol regulatory element-binding protein (SREBP) -1, SREBP-2 and forms of the transcriptional activator ATF6. SREBP-2 is cleaved at the site 477-DRSRILL-|-CVLTFLCLSFNPLTSLLQWGGA-505. The residues Asn-Pro, 11 residues distal to the site of cleavage in the membrane-spanning domain, are important for cleavage by S2P endopeptidase. Replacement of either of these residues does not prevent cleavage, but there is no cleavage if both of these residues are replaced
- ADAM 17 endopeptidase. Narrow endopeptidase specificity. Cleaves Pro-Leu-Ala-Gln-Ala-|-Val-Arg-Ser-Ser-Ser in the membrane-bound, 26-kDa form of tumor necrosis factor alpha (TNFalpha). Similarly cleaves other membrane-anchored, cell-surface proteins to 'shed' the extracellular domains
- ADAMTS13 endopeptidase. The enzyme cleaves the von Willebrand factor at bond 842-Tyr-|-Met-843 within the A2 domain
- Transferred entry: 3.4.19.15 (desampylase)
- Pro-Pro endopeptidase. The enzyme catalyzes the hydrolytic cleavage of peptide bonds between two proline residues

These make up enzyme class EC 3.4.24.-: Hydrolases > Acting on peptide bonds (peptidases) > Metalloendopeptidases.
